Target: MARCHF3
Organism: Homo sapiens
Identifier: Q86UD3
Protein name: E3 ubiquitin-protein ligase MARCHF3

Regulation collected from pathway and interaction resources:
- BIRC6+RPS27A complex activates MARCHF3 [SIGNOR; PMID 34199813]
- BIRC6+UBA52 complex activates MARCHF3 [SIGNOR; PMID 34199813]
- BIRC6+UBB complex activates MARCHF3 [SIGNOR; PMID 34199813]
- BIRC6+UBC complex activates MARCHF3 [SIGNOR; PMID 34199813]
- RPS27A+UBE2A complex activates MARCHF3 [SIGNOR; PMID 34199813]
- RPS27A+UBE2B complex activates MARCHF3 [SIGNOR; PMID 34199813]
- RPS27A+UBE2C complex activates MARCHF3 [SIGNOR; PMID 34199813]
- RPS27A+UBE2D1 complex activates MARCHF3 [SIGNOR; PMID 34199813]
- RPS27A+UBE2D2 complex activates MARCHF3 [SIGNOR; PMID 34199813]
- RPS27A+UBE2D3 complex activates MARCHF3 [SIGNOR; PMID 34199813]
- RPS27A+UBE2D4 complex activates MARCHF3 [SIGNOR; PMID 34199813]
- RPS27A+UBE2E1 complex activates MARCHF3 [SIGNOR; PMID 34199813]
- RPS27A+UBE2E2 complex activates MARCHF3 [SIGNOR; PMID 34199813]
- RPS27A+UBE2E3 complex activates MARCHF3 [SIGNOR; PMID 34199813]
- RPS27A+UBE2G1 complex activates MARCHF3 [SIGNOR; PMID 34199813]
- RPS27A+UBE2G2 complex activates MARCHF3 [SIGNOR; PMID 34199813]
- RPS27A+UBE2H complex activates MARCHF3 [SIGNOR; PMID 34199813]
- RPS27A+UBE2I complex activates MARCHF3 [SIGNOR; PMID 34199813]
- RPS27A+UBE2J1 complex activates MARCHF3 [SIGNOR; PMID 34199813]
- RPS27A+UBE2J2 complex activates MARCHF3 [SIGNOR; PMID 34199813]
- RPS27A+UBE2K complex activates MARCHF3 [SIGNOR; PMID 34199813]
- RPS27A+UBE2L3 complex activates MARCHF3 [SIGNOR; PMID 34199813]
- RPS27A+UBE2L5 complex activates MARCHF3 [SIGNOR; PMID 34199813]
- RPS27A+UBE2L6 complex activates MARCHF3 [SIGNOR; PMID 34199813]
- RPS27A+UBE2M complex activates MARCHF3 [SIGNOR; PMID 34199813]
- RPS27A+UBE2N complex activates MARCHF3 [SIGNOR; PMID 34199813]
- RPS27A+UBE2NL complex activates MARCHF3 [SIGNOR; PMID 34199813]
- RPS27A+UBE2Q1 complex activates MARCHF3 [SIGNOR; PMID 34199813]
- RPS27A+UBE2Q2 complex activates MARCHF3 [SIGNOR; PMID 34199813]
- RPS27A+UBE2R2 complex activates MARCHF3 [SIGNOR; PMID 34199813]
- RPS27A+UBE2S complex activates MARCHF3 [SIGNOR; PMID 34199813]
- RPS27A+UBE2T complex activates MARCHF3 [SIGNOR; PMID 34199813]
- RPS27A+UBE2U complex activates MARCHF3 [SIGNOR; PMID 34199813]
- RPS27A+UBE2V1 complex activates MARCHF3 [SIGNOR; PMID 34199813]
- RPS27A+UBE2V2 complex activates MARCHF3 [SIGNOR; PMID 34199813]
- RPS27A+UBE2W complex activates MARCHF3 [SIGNOR; PMID 34199813]
- RPS27A+UBE2Z complex activates MARCHF3 [SIGNOR; PMID 34199813]
- UBA52+UBE2A complex activates MARCHF3 [SIGNOR; PMID 34199813]
- UBA52+UBE2B complex activates MARCHF3 [SIGNOR; PMID 34199813]
- UBA52+UBE2C complex activates MARCHF3 [SIGNOR; PMID 34199813]
- UBA52+UBE2D1 complex activates MARCHF3 [SIGNOR; PMID 34199813]
- UBA52+UBE2D2 complex activates MARCHF3 [SIGNOR; PMID 34199813]
- UBA52+UBE2D3 complex activates MARCHF3 [SIGNOR; PMID 34199813]
- UBA52+UBE2D4 complex activates MARCHF3 [SIGNOR; PMID 34199813]
- UBA52+UBE2E1 complex activates MARCHF3 [SIGNOR; PMID 34199813]
- UBA52+UBE2E2 complex activates MARCHF3 [SIGNOR; PMID 34199813]
- UBA52+UBE2E3 complex activates MARCHF3 [SIGNOR; PMID 34199813]
- UBA52+UBE2G1 complex activates MARCHF3 [SIGNOR; PMID 34199813]
- UBA52+UBE2G2 complex activates MARCHF3 [SIGNOR; PMID 34199813]
- UBA52+UBE2H complex activates MARCHF3 [SIGNOR; PMID 34199813]
- UBA52+UBE2I complex activates MARCHF3 [SIGNOR; PMID 34199813]
- UBA52+UBE2J1 complex activates MARCHF3 [SIGNOR; PMID 34199813]
- UBA52+UBE2J2 complex activates MARCHF3 [SIGNOR; PMID 34199813]
- UBA52+UBE2K complex activates MARCHF3 [SIGNOR; PMID 34199813]
- UBA52+UBE2L3 complex activates MARCHF3 [SIGNOR; PMID 34199813]
- UBA52+UBE2L5 complex activates MARCHF3 [SIGNOR; PMID 34199813]
- UBA52+UBE2L6 complex activates MARCHF3 [SIGNOR; PMID 34199813]
- UBA52+UBE2M complex activates MARCHF3 [SIGNOR; PMID 34199813]
- UBA52+UBE2N complex activates MARCHF3 [SIGNOR; PMID 34199813]
- UBA52+UBE2NL complex activates MARCHF3 [SIGNOR; PMID 34199813]
- UBA52+UBE2Q1 complex activates MARCHF3 [SIGNOR; PMID 34199813]
- UBA52+UBE2Q2 complex activates MARCHF3 [SIGNOR; PMID 34199813]
- UBA52+UBE2R2 complex activates MARCHF3 [SIGNOR; PMID 34199813]
- UBA52+UBE2S complex activates MARCHF3 [SIGNOR; PMID 34199813]
- UBA52+UBE2T complex activates MARCHF3 [SIGNOR; PMID 34199813]
- UBA52+UBE2U complex activates MARCHF3 [SIGNOR; PMID 34199813]
- UBA52+UBE2V1 complex activates MARCHF3 [SIGNOR; PMID 34199813]
- UBA52+UBE2V2 complex activates MARCHF3 [SIGNOR; PMID 34199813]
- UBA52+UBE2W complex activates MARCHF3 [SIGNOR; PMID 34199813]
- UBA52+UBE2Z complex activates MARCHF3 [SIGNOR; PMID 34199813]
- UBB+UBE2A complex activates MARCHF3 [SIGNOR; PMID 34199813]
- UBB+UBE2B complex activates MARCHF3 [SIGNOR; PMID 34199813]
- UBB+UBE2C complex activates MARCHF3 [SIGNOR; PMID 34199813]
- UBB+UBE2D1 complex activates MARCHF3 [SIGNOR; PMID 34199813]
- UBB+UBE2D2 complex activates MARCHF3 [SIGNOR; PMID 34199813]
- UBB+UBE2D3 complex activates MARCHF3 [SIGNOR; PMID 34199813]
- UBB+UBE2D4 complex activates MARCHF3 [SIGNOR; PMID 34199813]
- UBB+UBE2E1 complex activates MARCHF3 [SIGNOR; PMID 34199813]
- UBB+UBE2E2 complex activates MARCHF3 [SIGNOR; PMID 34199813]
- UBB+UBE2E3 complex activates MARCHF3 [SIGNOR; PMID 34199813]
- UBB+UBE2G1 complex activates MARCHF3 [SIGNOR; PMID 34199813]
- UBB+UBE2G2 complex activates MARCHF3 [SIGNOR; PMID 34199813]
- UBB+UBE2H complex activates MARCHF3 [SIGNOR; PMID 34199813]
- UBB+UBE2I complex activates MARCHF3 [SIGNOR; PMID 34199813]
- UBB+UBE2J1 complex activates MARCHF3 [SIGNOR; PMID 34199813]
- UBB+UBE2J2 complex activates MARCHF3 [SIGNOR; PMID 34199813]
- UBB+UBE2K complex activates MARCHF3 [SIGNOR; PMID 34199813]
- UBB+UBE2L3 complex activates MARCHF3 [SIGNOR; PMID 34199813]
- UBB+UBE2L5 complex activates MARCHF3 [SIGNOR; PMID 34199813]
- UBB+UBE2L6 complex activates MARCHF3 [SIGNOR; PMID 34199813]
- UBB+UBE2M complex activates MARCHF3 [SIGNOR; PMID 34199813]
- UBB+UBE2N complex activates MARCHF3 [SIGNOR; PMID 34199813]
- UBB+UBE2NL complex activates MARCHF3 [SIGNOR; PMID 34199813]
- UBB+UBE2Q1 complex activates MARCHF3 [SIGNOR; PMID 34199813]
- UBB+UBE2Q2 complex activates MARCHF3 [SIGNOR; PMID 34199813]
- UBB+UBE2R2 complex activates MARCHF3 [SIGNOR; PMID 34199813]
- UBB+UBE2S complex activates MARCHF3 [SIGNOR; PMID 34199813]
- UBB+UBE2T complex activates MARCHF3 [SIGNOR; PMID 34199813]
- UBB+UBE2U complex activates MARCHF3 [SIGNOR; PMID 34199813]
- UBB+UBE2V1 complex activates MARCHF3 [SIGNOR; PMID 34199813]
- UBB+UBE2V2 complex activates MARCHF3 [SIGNOR; PMID 34199813]
- UBB+UBE2W complex activates MARCHF3 [SIGNOR; PMID 34199813]
- UBB+UBE2Z complex activates MARCHF3 [SIGNOR; PMID 34199813]
- UBC+UBE2A complex activates MARCHF3 [SIGNOR; PMID 34199813]
- UBC+UBE2B complex activates MARCHF3 [SIGNOR; PMID 34199813]
- UBC+UBE2C complex activates MARCHF3 [SIGNOR; PMID 34199813]
- UBC+UBE2D1 complex activates MARCHF3 [SIGNOR; PMID 34199813]
- UBC+UBE2D2 complex activates MARCHF3 [SIGNOR; PMID 34199813]
- UBC+UBE2D3 complex activates MARCHF3 [SIGNOR; PMID 34199813]
- UBC+UBE2D4 complex activates MARCHF3 [SIGNOR; PMID 34199813]
- UBC+UBE2E1 complex activates MARCHF3 [SIGNOR; PMID 34199813]
- UBC+UBE2E2 complex activates MARCHF3 [SIGNOR; PMID 34199813]
- UBC+UBE2E3 complex activates MARCHF3 [SIGNOR; PMID 34199813]
- UBC+UBE2G1 complex activates MARCHF3 [SIGNOR; PMID 34199813]
- UBC+UBE2G2 complex activates MARCHF3 [SIGNOR; PMID 34199813]
- UBC+UBE2H complex activates MARCHF3 [SIGNOR; PMID 34199813]
- UBC+UBE2I complex activates MARCHF3 [SIGNOR; PMID 34199813]
- UBC+UBE2J1 complex activates MARCHF3 [SIGNOR; PMID 34199813]
- UBC+UBE2J2 complex activates MARCHF3 [SIGNOR; PMID 34199813]
- UBC+UBE2K complex activates MARCHF3 [SIGNOR; PMID 34199813]
- UBC+UBE2L3 complex activates MARCHF3 [SIGNOR; PMID 34199813]
- UBC+UBE2L5 complex activates MARCHF3 [SIGNOR; PMID 34199813]
- UBC+UBE2L6 complex activates MARCHF3 [SIGNOR; PMID 34199813]
- UBC+UBE2M complex activates MARCHF3 [SIGNOR; PMID 34199813]
- UBC+UBE2N complex activates MARCHF3 [SIGNOR; PMID 34199813]
- UBC+UBE2NL complex activates MARCHF3 [SIGNOR; PMID 34199813]
- UBC+UBE2Q1 complex activates MARCHF3 [SIGNOR; PMID 34199813]
- UBC+UBE2Q2 complex activates MARCHF3 [SIGNOR; PMID 34199813]
- UBC+UBE2R2 complex activates MARCHF3 [SIGNOR; PMID 34199813]
- UBC+UBE2S complex activates MARCHF3 [SIGNOR; PMID 34199813]
- UBC+UBE2T complex activates MARCHF3 [SIGNOR; PMID 34199813]
- UBC+UBE2U complex activates MARCHF3 [SIGNOR; PMID 34199813]
- UBC+UBE2V1 complex activates MARCHF3 [SIGNOR; PMID 34199813]
- UBC+UBE2V2 complex activates MARCHF3 [SIGNOR; PMID 34199813]
- UBC+UBE2W complex activates MARCHF3 [SIGNOR; PMID 34199813]
- UBC+UBE2Z complex activates MARCHF3 [SIGNOR; PMID 34199813]

Intercellular roles and location: intracellular, transmembrane